PLK1 (Homo sapiens): relations recorded in HumanCyc
Pathway Commons derived these pairs by rule from the database's reactions. Any PMIDs belong to those reactions, and may not test the pair.

PLK1 catalyses a step that follows the step catalysed by OGA [PMID 11788610].